Reactions with no subsystem in Acinetobacter baumannii ATCC 17978 (part 6 of 9)
Subsystem of iACB23LX: Novel high-quality model of A. baumannii ATCC 17978 (BioModels MODEL2309120001), a genome-scale metabolic model of Acinetobacter baumannii ATCC 17978. It holds 1331 reactions and 608 genes.

737. Phosphogluconate phosphatase
   6-Phospho-D-gluconate + H2O => D-Gluconate + Phosphate  (cytosol)
   Genes: YP_001084687.1

738. GTP amine hydrolysis (spontaneous)
   GTP + H2O + H+ => Ammonium + XTP  (cytosol)
   Genes: none (spontaneous)

739. Guanine transport via diffusion (extracellular to periplasm)
   Guanine [extracellular space] <=> Guanine [periplasm]
   Genes: YP_001083918.1 or YP_001084067.1 or YP_001086346.1

740. Guanine transport in via proton symport (periplasm)
   Guanine [periplasm] + H+ [periplasm] => Guanine [cytosol] + H+ [cytosol]
   Genes: YP_001084168.1

741. Hydrogen peroxide transport via diffusion (external)
   Hydrogen peroxide [extracellular space] <=> Hydrogen peroxide [periplasm]
   Genes: none (spontaneous)

742. H2O transport via diffusion
   H2O [extracellular space] <=> H2O [cytosol]
   Genes: none (spontaneous)

743. H2O transport via diffusion (extracellular to periplasm)
   H2O [extracellular space] <=> H2O [periplasm]
   Genes: YP_001083918.1 or YP_001084067.1 or YP_001085992.1 (can also be spontaneous)

744. H2O transport via diffusion (periplasm)
   H2O [periplasm] <=> H2O [cytosol]
   Genes: YP_001086240.1 (can also be spontaneous)

745. Hydrogen transport via diffusion (extracellular to periplasm)
   Hydrogen [extracellular space] <=> Hydrogen [periplasm]
   Genes: YP_001083918.1 or YP_001084067.1

746. 3 hydroxyacyl CoA dehydrogenase  3 oxo  11Z  octadecenyl CoA
   3 hydroxy 11Z octadecenyl CoA + NAD+ => 3 oxo 11Z octadecenyl CoA + H+ + NADH  (cytosol)

747. Acetyl CoA C acyltransferase  cis hexadec 9 enoyl CoA
   3 oxo 11Z octadecenyl CoA + CoA => Acetyl-CoA + Hexadecenoyl-CoA (n-C16:1CoA) + 4 H+  (cytosol)

748. 3 hydroxyacyl CoA dehydratase  3 hydroxybutanoyl CoA
   (S)-3-Hydroxybutanoyl-CoA <=> (R)-3-Hydroxybutyryl-CoA  (cytosol)
   Genes: YP_001085862.1

749. (3R)-3-Hydroxybutanoyl-CoA hydro-lyase, EC 4.2.1.55
   (R)-3-Hydroxybutyryl-CoA <=> Crotonoyl-CoA + H2O  (cytosol)
   Genes: YP_001083598.1 or YP_001083599.1 or YP_001083992.1 or YP_001084847.1

750. Acyl-CoA dehydrogenase (butanoyl-CoA)
   Crotonoyl-CoA + FADH2 + 2 H+ => Butanoyl-CoA + FAD  (cytosol)
   Genes: YP_001084518.1 or YP_001086010.1

751. T2ECR
   Crotonoyl-CoA + H+ + NADPH => Butanoyl-CoA + NADP+  (cytosol)
   Genes: YP_001083454.1 or YP_001086010.1

752. R hydroxy acyl CoA thioesterase  C40
   (R)-3-Hydroxybutyryl-CoA + H2O => (R)-3-Hydroxybutanoate + CoA + H+  (cytosol)
   Genes: YP_001086089.1

753. 3-hydroxycinnamic acid transport via diffusion (extracellular to periplasm)
   3-hydroxycinnamic acid [extracellular space] <=> 3-hydroxycinnamic acid [periplasm]

754. 3-hydroxycinnamic acid transport via proton symport, reversible (periplasm)
   3-hydroxycinnamic acid [periplasm] + H+ [periplasm] => 3-hydroxycinnamic acid [cytosol] + H+ [cytosol]
   Genes: YP_001084144.1

755. HCO3 equilibration reaction, EC 4.2.1.1
   CO2 + H2O <=> H+ + Bicarbonate  (cytosol)
   Genes: YP_001084018.1 or YP_001086218.1 (can also be spontaneous)

756. Bicarbonate transport via diffusion (extracellular to periplasm)
   Bicarbonate [extracellular space] <=> Bicarbonate [periplasm]

757. Bicarbonate transport via ABC system (periplasm)
   ATP [cytosol] + H2O [cytosol] + Bicarbonate [periplasm] => ADP [cytosol] + H+ [cytosol] + Bicarbonate [cytosol] + Phosphate [cytosol]
   Genes: YP_001085036.1

758. 3-hydroxyisobutyrate dehydrogenase, EC 1.1.1.35
   3-Hydroxy-2-methylpropanoate + NAD+ => H+ + (S)-Methylmalonate semialdehyde + NADH  (cytosol)

759. Histidinol-phosphatase
   H2O + L-Histidinol phosphate => L-Histidinol + Phosphate  (cytosol)

760. L-histidine transport via ABC system, EC 3.6.3.21
   ATP [cytosol] + H2O [cytosol] + L-Histidine [extracellular space] => ADP [cytosol] + H+ [cytosol] + L-Histidine [cytosol] + Phosphate [cytosol]
   Genes: YP_001085324.1 or YP_001085325.1 or YP_001085326.1 or YP_001085327.1

761. L histidine reversible transport via proton symport
   H+ [extracellular space] + L-Histidine [extracellular space] => H+ [cytosol] + L-Histidine [cytosol]
   Genes: YP_001086206.1

762. L-histidine transport via diffusion (extracellular to periplasm)
   L-Histidine [extracellular space] <=> L-Histidine [periplasm]

763. L-histidine transport via ABC system (periplasm), EC 3.6.3.21
   ATP [cytosol] + H2O [cytosol] + L-Histidine [periplasm] => ADP [cytosol] + H+ [cytosol] + L-Histidine [cytosol] + Phosphate [cytosol]
   Genes: YP_001085397.1

764. HMGL_2
   Hydroxymethylglutaryl CoA => Acetoacetate + Acetyl-CoA  (cytosol)
   Genes: YP_001083195.1 or YP_001083196.1 or YP_001083628.1 or YP_001083975.1 or YP_001084143.1 or YP_001084371.1 or YP_001084372.1 or YP_001084404.1 or YP_001084597.1 or YP_001085567.1 or YP_001086009.1

765. Hydroxymethl pyrimidine phosphate ABC transport
   4-Amino-5-hydroxymethyl-2-methylpyrimidine [extracellular space] + ATP [cytosol] + H2O [cytosol] => 4-Amino-5-hydroxymethyl-2-methylpyrimidine [cytosol] + ADP [cytosol] + H+ [cytosol] + Phosphate [cytosol]

766. 2-[hydroxy(phenyl)methyl]-succinyl-CoA dehydrogenase
   (Hydroxymethylphenyl)succinyl-CoA + NAD+ <=> 6 H+ + NADH + O-Succinylbenzoyl-CoA  (cytosol)
   Genes: YP_001084849.1

767. 1,4-dihydroxy-2-napthoyl-CoA synthase
   H+ + O-Succinylbenzoyl-CoA => 1,4-dihydroxy-2-napthoyl-CoA + H2O  (cytosol)

768. 1,4-dihydroxy-2-napthoyl-CoA thioesterase
   1,4-dihydroxy-2-napthoyl-CoA + H2O => CoA + 1,4-Dihydroxy-2-naphthoate + H+  (cytosol)
   Genes: YP_001083572.1 or YP_001085609.1

769. 1,4-dihydroxy-2-naphthoate octaprenyltransferase
   1,4-Dihydroxy-2-naphthoate + All-trans-Octaprenyl diphosphate => 2-Demethylmenaquinone 8 + CO2 + 2 H+ + Diphosphate  (cytosol)
   Genes: YP_001085370.1

770. HMR 3951
   Sodium [extracellular space] + Sulfite [extracellular space] => Sodium [cytosol] + Sulfite [cytosol]
   Genes: YP_001084837.1

771. L-homoserineserine efflux via proton symport
   H+ [periplasm] + L-Homoserine [cytosol] => H+ [cytosol] + L-Homoserine [periplasm]
   Genes: YP_001083227.1 or YP_001086152.1

772. L-homoserine transport via diffusion (extracellular to periplasm)
   L-Homoserine [extracellular space] <=> L-Homoserine [periplasm]

773. Ydroxyphenylacetate transport in via proton symporter
   4-Hydroxyphenylacetate [extracellular space] + H+ [extracellular space] => 4-Hydroxyphenylacetate [cytosol] + H+ [cytosol]

774. 2--hydroxyphenylacetate hydroxylase
   2-Hydroxyphenylacetate + H+ + NADH + O2 => H2O + Homogentisate + NAD+  (cytosol)

775. 3-(3-hydroxyphenyl)propionate transport via diffusion (extracellular to periplasm)
   3-(3-hydroxy-phenyl)propionate [extracellular space] <=> 3-(3-hydroxy-phenyl)propionate [periplasm]

776. 3-(3-hydroxyphenyl)propionate transport via proton symport, reversible (periplasm)
   3-(3-hydroxy-phenyl)propionate [periplasm] + H+ [periplasm] => 3-(3-hydroxy-phenyl)propionate [cytosol] + H+ [cytosol]
   Genes: YP_001084144.1

777. 3-phosphohydroxypyruvate phosphatase
   3-Phosphohydroxypyruvate + H2O => Hydroxypyruvate + Phosphate  (cytosol)
   Genes: YP_001083743.1

778. Hexanoate transport via diffusion (extracellular to periplasm)
   Hexanoate (n-C6:0) [extracellular space] <=> Hexanoate (n-C6:0) [periplasm]

779. Fatty-acid-CoA ligase (hexanoate transport via vectoral Co-A coupling)
   ATP [cytosol] + CoA [cytosol] + H+ [periplasm] + Hexanoate (n-C6:0) [periplasm] => AMP [cytosol] + H+ [cytosol] + Hexanoyl-CoA (n-C6:0CoA) [cytosol] + Diphosphate [cytosol]
   Genes: YP_001084408.1

780. Hypoxanthine transport via diffusion (extracellular to periplasm)
   Hypoxanthine [extracellular space] <=> Hypoxanthine [periplasm]
   Genes: YP_001083918.1 or YP_001084067.1

781. Hypoxanthine transport in via proton symport (periplasm)
   H+ [periplasm] + Hypoxanthine [periplasm] => H+ [cytosol] + Hypoxanthine [cytosol]
   Genes: YP_001084168.1

782. Hypoxanthine transport (periplasm)
   Hypoxanthine [periplasm] <=> Hypoxanthine [cytosol]

783. Proton transport via diffusion (extracellular to periplasm)
   H+ [extracellular space] <=> H+ [periplasm]
   Genes: YP_001083918.1 or YP_001084067.1

784. Citrate transport via diffusion extracellular to periplasm
   Isocitrate [extracellular space] <=> Isocitrate [periplasm]
   Genes: YP_001084139.1

785. Isocitrate transport in via proton symport
   H+ [periplasm] + Isocitrate [periplasm] => H+ [cytosol] + Isocitrate [cytosol]
   Genes: YP_001084038.1

786. L isoleucine reversible transport via proton symport
   H+ [extracellular space] + L-Isoleucine [extracellular space] => H+ [cytosol] + L-Isoleucine [cytosol]
   Genes: YP_001084970.1 or YP_001086276.1

787. L-isoleucine transport via diffusion (extracellular to periplasm)
   L-Isoleucine [extracellular space] <=> L-Isoleucine [periplasm]
   Genes: YP_001083918.1 or YP_001084067.1

788. Inositol transport in via proton symport
   H+ [extracellular space] + Myo-Inositol [extracellular space] => H+ [cytosol] + Myo-Inositol [cytosol]
   Genes: YP_001084470.1

789. Inosine transport via diffusion (extracellular to periplasm)
   Inosine [extracellular space] <=> Inosine [periplasm]
   Genes: YP_001086346.1

790. Isethionate transport via diffusion (extracellular to periplasm)
   Isethionic acid [extracellular space] <=> Isethionic acid [periplasm]
   Genes: YP_001083918.1 or YP_001084067.1

791. Isethionate transport via ABC system (periplasm)
   ATP [cytosol] + H2O [cytosol] + Isethionic acid [periplasm] => ADP [cytosol] + H+ [cytosol] + Isethionic acid [cytosol] + Phosphate [cytosol]
   Genes: YP_001084315.1 or YP_001084316.1 or YP_001085102.1

792. FMNH2-dependent monooxygenase, EC 1.14.14.5
   Reduced FMN + Isethionic acid + O2 + H+ => FMN C17H19N4O9P + Glycolaldehyde + H2O + Sulfite  (cytosol)
   Genes: YP_001083125.1 or YP_001084516.1 or YP_001086297.1

793. KDO(2)-lipid IV A transport via ABC system (periplasm)
   ATP [cytosol] + H2O [cytosol] + KDO(2)-lipid IV(A) [cytosol] => ADP [cytosol] + H+ [cytosol] + KDO(2)-lipid IV(A) [periplasm] + Phosphate [cytosol]
   Genes: YP_001084564.1 or YP_001084584.1

794. Ketol-acid reductoisomerase (2-Acetolactate), EC 1.1.1.86
   (S)-2-Aceto-2-hydroxybutanoate + H+ + NADPH <=> (R)-2,3-Dihydroxy-3-methylpentanoate + NADP+  (cytosol)
   Genes: YP_001083600.1

795. Acetyl CoA C acyltransferase  3 oxophenyldecanoyl CoA
   3 Oxophenyldecanoyl CoA + CoA => Acetyl-CoA + Phenyl Octanoyl CoA Phe C80CoA  (cytosol)

796. Acyl CoA dehydrogenase  Phenyloctanoyl CoA
   FAD + Phenyl Octanoyl CoA Phe C80CoA <=> 2 H+ + FADH2 + Phenyl octa 2 enoyl CoA  (cytosol)
   Genes: YP_001085894.1

797. 3 hydroxyacyl Coa dehydratase   3R  3 hydroxyphenyloctanoyl CoA
   3 Hydroxyphenyloctanoyl CoA <=> H2O + Phenyl octa 2 enoyl CoA  (cytosol)
   Genes: YP_001084847.1

798. Acetyl CoA C acyltransferase  3 oxophenylnonanoyl CoA
   3 Oxophenylnonanoyl CoA + CoA => Acetyl-CoA + Phenyl Heptanoyl CoA Phe C70CoA  (cytosol)

799. Acyl CoA dehydrogenase  Phenylheptanoyl CoA
   FAD + Phenyl Heptanoyl CoA Phe C70CoA <=> 2 H+ + FADH2 + Phenyl hepta 2 enoyl CoA  (cytosol)
   Genes: YP_001085894.1

800. 3 hydroxyacyl Coa dehydratase   3R  3 hydroxyphenylheptanoyl CoA
   3 Hydroxyphenylheptanoyl CoA <=> H2O + Phenyl hepta 2 enoyl CoA + 4 H+  (cytosol)
   Genes: YP_001084847.1

801. Acetyl CoA C acyltransferase  3 oxophenyloctanoyl CoA
   3 Oxophenyloctanoyl CoA + CoA => Acetyl-CoA + Phenyl Hexanoyl CoA Phe C160CoA  (cytosol)

802. Acyl CoA dehydrogenase  Phenylhexanoyl CoA
   FAD + Phenyl Hexanoyl CoA Phe C160CoA <=> 2 H+ + FADH2 + Phenyl hexa 2 enoyl CoA  (cytosol)
   Genes: YP_001085894.1

803. 3 hydroxyacyl Coa dehydratase   3R  3 hydroxyphenylhexanoyl CoA
   3 Hydroxyphenylhexanoyl CoA <=> H2O + Phenyl hexa 2 enoyl CoA  (cytosol)
   Genes: YP_001084847.1

804. Acetyl CoA C acyltransferase  3 oxophenylheptanoyl CoA
   3 Oxophenylheptanoyl CoA + CoA => Acetyl-CoA + Phenyl Pentanoyl CoA Phe C50CoA  (cytosol)

805. Acyl CoA dehydrogenase  Phenylpentanoyl CoA
   FAD + Phenyl Pentanoyl CoA Phe C50CoA <=> 2 H+ + FADH2 + Phenyl pent 2 enoyl CoA  (cytosol)
   Genes: YP_001085894.1

806. 3 hydroxyacyl Coa dehydratase   3R  3 hydroxyphenylpentanoyl CoA
   3 Hydroxyphenylpentanoyl CoA <=> H2O + Phenyl pent 2 enoyl CoA  (cytosol)
   Genes: YP_001084847.1

807. Acetyl CoA C acyltransferase  3 oxophenylhexanoyl CoA
   3 Oxophenylhexanoyl CoA + CoA => Acetyl-CoA + 4 Phenyl butyryl CoA Phe C4CoA  (cytosol)

808. Acyl CoA dehydrogenase  Phenylbutyryl CoA
   FAD + 4 Phenyl butyryl CoA Phe C4CoA <=> 2 H+ + FADH2 + 4 Phenyl but 2 enoyl CoA  (cytosol)
   Genes: YP_001085894.1

809. 3 hydroxyacyl Coa dehydratase   3R  3 hydroxyphenylbutanoyl CoA
   3 Hydroxyphenylbutanoyl CoA <=> H2O + 4 Phenyl but 2 enoyl CoA  (cytosol)
   Genes: YP_001084847.1

810. Acetyl CoA C acyltransferase  3 oxophenylpentaoyl CoA
   3 Oxophenylpentanoyl CoA + CoA => Acetyl-CoA + 3 Phenyl propionyl CoA Phe C30 CoA  (cytosol)

811. Acyl CoA dehydrogenase  Phenylpropionyl CoA
   FAD + 3 Phenyl propionyl CoA Phe C30 CoA <=> 2 H+ + Cinnamoyl CoA + FADH2  (cytosol)
   Genes: YP_001085894.1

812. Cinnamoyl CoA Hydrolase
   Cinnamoyl CoA + H2O => Trans-Cinnamate + CoA + 5 H+  (cytosol)

813. Potassium ABC transporter, EC 3.6.3.10, 3.6.3.12
   ATP [cytosol] + H2O [cytosol] + Potassium [extracellular space] => ADP [cytosol] + H+ [cytosol] + Potassium [cytosol] + Phosphate [cytosol]
   Genes: (YP_001085168.1 and YP_001085169.1) or (YP_001085169.1 and YP_001085170.1)

814. Potassium reversible transport  via proton symport
   H+ [extracellular space] + Potassium [extracellular space] => H+ [cytosol] + Potassium [cytosol]
   Genes: YP_001084946.1 or (YP_001084946.1 and YP_001084947.1)

815. LACLt2
   L-Lactate [extracellular space] <=> L-Lactate [cytosol]
   Genes: YP_001083164.1

816. L-alanyl-L-glutamate transport via diffusion (extracellular to periplasm)
   L-alanine-L-glutamate [extracellular space] <=> L-alanine-L-glutamate [periplasm]

817. L Alaninylglutamate  LalaLglu  transport via ABC system  periplasm
   L-alanine-L-glutamate [periplasm] + ATP [cytosol] + H2O [cytosol] => L-alanine-L-glutamate [cytosol] + ADP [cytosol] + H+ [cytosol] + Phosphate [cytosol]
   Genes: YP_001084637.1 or YP_001084638.1

818. L-alanyl-gamma-L-glutamate peptidase, EC 3.4.13.18
   L-alanine-L-glutamate + H2O => L-Alanine + L-Glutamate  (cytosol)

819. L-alanyl-L-glutamate transport in via proton symport (periplasm)
   L-alanine-L-glutamate [periplasm] + H+ [periplasm] => L-alanine-L-glutamate [cytosol] + H+ [cytosol]
   Genes: YP_001085374.1

820. Cysteate transport via ABC system
   L-Cysteate [extracellular space] + ATP [cytosol] + H2O [cytosol] => L-Cysteate [cytosol] + ADP [cytosol] + H+ [cytosol] + Phosphate [cytosol]
   Genes: YP_001084316.1

821. L-cysteate transport via ABC system  (extracellular to periplasm)
   L-Cysteate [extracellular space] <=> L-Cysteate [periplasm]
   Genes: YP_001083918.1 or YP_001084067.1

822. L-cysteate transport via ABC system (periplasm)
   L-Cysteate [periplasm] + ATP [cytosol] + H2O [cytosol] => L-Cysteate [cytosol] + ADP [cytosol] + H+ [cytosol] + Phosphate [cytosol]
   Genes: YP_001084315.1

823. L leucine reversible transport via proton symport
   H+ [extracellular space] + L-Leucine [extracellular space] => H+ [cytosol] + L-Leucine [cytosol]
   Genes: YP_001084970.1 or YP_001086276.1

824. L-leucine transport out via proton antiport (periplasm)
   H+ [periplasm] + L-Leucine [cytosol] => H+ [cytosol] + L-Leucine [periplasm]
   Genes: YP_001085095.1

825. L-leucine transport via diffusion (extracellular to periplasm)
   L-Leucine [extracellular space] <=> L-Leucine [periplasm]
   Genes: YP_001083918.1 or YP_001084067.1

826. L lactate reversible transport via proton symport
   H+ [extracellular space] + L-Lactate [extracellular space] => H+ [cytosol] + L-Lactate [cytosol]
   Genes: YP_001085351.1

827. MALTHPabc
   ATP [cytosol] + H2O [cytosol] + Maltoheptaose [extracellular space] => ADP [cytosol] + H+ [cytosol] + Maltoheptaose [cytosol] + Phosphate [cytosol]
   Genes: YP_001084391.1

828. Maltodextrin phosphorylase (maltoheptaose), EC 2.4.1.1
   Maltoheptaose + Phosphate <=> D-Glucose 1-phosphate + Maltohexaose  (cytosol)

829. Maltodextrin phosphorylase (maltopentaose), EC 2.4.1.1
   Maltopentaose + Phosphate <=> D-Glucose 1-phosphate + Maltotetraose  (cytosol)

830. Maltodextrin phosphorylase (maltohexaose), EC 2.4.1.1
   Maltohexaose + Phosphate <=> D-Glucose 1-phosphate + Maltopentaose  (cytosol)

831. Maltooligosyltrehalose synthase (maltotetraose)
   Maltotetraose => Maltosyltrehalose  (cytosol)

832. Maltooligosyltrehalose trehalohydrolase (maltosyltrehalose)
   H2O + Maltosyltrehalose => Maltose + Trehalose  (cytosol)

833. MNXR86162
   Maltose + Phosphate => H2O + Maltose 6'-phosphate  (cytosol)
   Genes: YP_001085544.1

834. Maltohexaose transport via diffusion (extracellular to periplasm) irreversible
   Maltohexaose [extracellular space] => Maltohexaose [periplasm]

835. Maltohexaose transport via ABC system (periplasm)
   ATP [cytosol] + H2O [cytosol] + Maltohexaose [periplasm] => ADP [cytosol] + H+ [cytosol] + Maltohexaose [cytosol] + Phosphate [cytosol]
   Genes: YP_001084391.1

836. Maltose transport via ABC system, EC 3.6.3.19
   ATP [cytosol] + H2O [cytosol] + Maltose [extracellular space] => ADP [cytosol] + H+ [cytosol] + Maltose [cytosol] + Phosphate [cytosol]
   Genes: YP_001084391.1

837. Maltose transport via PEP:Pyr PTS
   Maltose [extracellular space] + Phosphoenolpyruvate [cytosol] => Maltose 6'-phosphate [cytosol] + Pyruvate [cytosol]
   Genes: YP_001083470.1 or (YP_001083470.1 and YP_001083642.1)

838. MaltoseMaltotriose transport via diffusion (extracellular to periplasm) irreversible
   Maltose [extracellular space] => Maltose [periplasm]

839. Maltose transport via ABC system (periplasm), EC 3.6.3.19
   ATP [cytosol] + H2O [cytosol] + Maltose [periplasm] => ADP [cytosol] + H+ [cytosol] + Maltose [cytosol] + Phosphate [cytosol]
   Genes: YP_001084391.1

840. Maltose transport via PEP:Pyr PTS (periplasm)
   Maltose [periplasm] + Phosphoenolpyruvate [cytosol] => Maltose 6'-phosphate [cytosol] + Pyruvate [cytosol]
   Genes: YP_001083470.1

841. D-Malate transport (transport mechanism unknown - evidence from biolog data)
   D-Malate [extracellular space] <=> D-Malate [cytosol]

842. Malate transport via proton symport (2 H)
   2 H+ [extracellular space] + L-Malate [extracellular space] => 2 H+ [cytosol] + L-Malate [cytosol]
   Genes: YP_001085225.1 or YP_001085305.1

843. D-mannose transport via PEP:Pyr PTS
   D-Mannose [extracellular space] + Phosphoenolpyruvate [cytosol] => D-Mannose 6-phosphate [cytosol] + Pyruvate [cytosol]
   Genes: YP_001083470.1 or (YP_001083470.1 and YP_001083642.1)

844. Mannose 6-phosphate phosphatase
   H2O + D-Mannose 6-phosphate => D-Mannose + Phosphate  (cytosol)
   Genes: YP_001083752.1 or YP_001084687.1

845. D-mannose transport via diffusion (extracellular to periplasm)
   D-Mannose [extracellular space] <=> D-Mannose [periplasm]

846. D-mannose transport via PEP:Pyr PTS (periplasm)
   D-Mannose [periplasm] + Phosphoenolpyruvate [cytosol] => D-Mannose 6-phosphate [cytosol] + Pyruvate [cytosol]
   Genes: YP_001083470.1

847. Mycobactin transport via ton system  extracellular
   Iron III chelated mycobactin T [extracellular space] + H+ [periplasm] => Iron III chelated mycobactin T [periplasm] + H+ [cytosol]
   Genes: YP_001085406.1 and YP_001085610.1 and YP_001085611.1

848. Mycobactin transport via ABC system  periplasm
   ATP [cytosol] + Iron III chelated mycobactin T [periplasm] + H2O [cytosol] => ADP [cytosol] + Iron III chelated mycobactin T [cytosol] + H+ [cytosol] + Phosphate [cytosol]
   Genes: (YP_001085407.1 and YP_001085408.1 and YP_001085409.1) or (YP_001085407.1 and YP_001085408.1 and YP_001085410.1)

849. Mycobactin reductase  fadh
   FADH2 + 2 Iron III chelated mycobactin T + 6 H+ => FAD + 2 Fe2+ + 2 Mycobactin T  (cytosol)

850. Mycobactin secretion  to periplasm
   H+ [periplasm] + Mycobactin T [cytosol] => H+ [cytosol] + Mycobactin T [periplasm]

851. Mycobactin secretion  to extracellular
   H+ [periplasm] + Mycobactin T [periplasm] => H+ [cytosol] + Mycobactin T [extracellular space]

852. 2C-methyl-D-erythritol 2,4 cyclodiphosphate dehydratase
   2-C-methyl-D-erythritol 2,4-cyclodiphosphate + NADH + 3 H+ => 1-hydroxy-2-methyl-2-(E)-butenyl 4-diphosphate + H2O + NAD+  (cytosol)
   Genes: YP_001083557.1

853. 1-hydroxy-2-methyl-2-(E)-butenyl 4-diphosphate reductase (ipdp), EC 1.17.1.2
   1-hydroxy-2-methyl-2-(E)-butenyl 4-diphosphate + NADH => 2 H+ + H2O + Isopentenyl diphosphate + NAD+  (cytosol)
   Genes: YP_001084601.1 or YP_001086168.1

854. Methanol transport via diffusion (extracellular to periplasm)
   Methanol [extracellular space] <=> Methanol [periplasm]
   Genes: YP_001083918.1 or YP_001084067.1 (can also be spontaneous)

855. D-methionine transport via ABC system
   ATP [cytosol] + H2O [cytosol] + D-Methionine [extracellular space] => ADP [cytosol] + H+ [cytosol] + D-Methionine [cytosol] + Phosphate [cytosol]
   Genes: YP_001085221.1

856. L methionine R oxide transport via ABC system
   ATP [cytosol] + H2O [cytosol] + L methionine R oxide [extracellular space] => ADP [cytosol] + H+ [cytosol] + L-methionine-R-sulfoxide [cytosol] + Phosphate [cytosol]
   Genes: YP_001085221.1

857. L methionine S oxide transport via ABC system
   ATP [cytosol] + H2O [cytosol] + L Methionine S oxide [extracellular space] => ADP [cytosol] + H+ [cytosol] + L-Methionine Sulfoxide [cytosol] + Phosphate [cytosol]
   Genes: YP_001085221.1

858. L-methionine transport via ABC system
   ATP [cytosol] + H2O [cytosol] + L-Methionine [extracellular space] => ADP [cytosol] + H+ [cytosol] + L-Methionine [cytosol] + Phosphate [cytosol]
   Genes: YP_001085221.1 or (YP_001084112.1 and YP_001084512.1) or (YP_001084112.1 and YP_001085222.1) or (YP_001084512.1 and YP_001084514.1) or (YP_001084512.1 and YP_001084515.1) or (YP_001084512.1 and YP_001085219.1) or (YP_001084514.1 and YP_001085222.1) or (YP_001084515.1 and YP_001085222.1) or (YP_001085219.1 and YP_001085222.1)

859. Mannitol transport via PEP:Pyr PTS
   D-Mannitol [extracellular space] + Phosphoenolpyruvate [cytosol] => D-Mannitol 1-phosphate [cytosol] + Pyruvate [cytosol]
   Genes: YP_001083470.1 or (YP_001083470.1 and YP_001083642.1)

860. Manganese transport via ABC system, EC 3.6.3.35
   ATP [cytosol] + H2O [cytosol] + Manganese [extracellular space] => ADP [cytosol] + H+ [cytosol] + Manganese [cytosol] + Phosphate [cytosol]
   Genes: YP_001086286.1

861. Manganese (Mn+2) transport out via proton antiport (periplasm)
   H+ [periplasm] + Manganese [cytosol] => H+ [cytosol] + Manganese [periplasm]
   Genes: YP_001085982.1

862. Manganese (Mn+2) transport via diffusion (extracellular to periplasm)
   Manganese [extracellular space] <=> Manganese [periplasm]
   Genes: YP_001083918.1 or YP_001084067.1

863. Molybdate transport via diffusion (extracellular to periplasm)
   Molybdate [extracellular space] <=> Molybdate [periplasm]
   Genes: YP_001083918.1 or YP_001084067.1

864. Molybdate transport via ABC system (periplasm), EC 3.6.3.29
   ATP [cytosol] + H2O [cytosol] + Molybdate [periplasm] => ADP [cytosol] + H+ [cytosol] + Molybdate [cytosol] + Phosphate [cytosol]
   Genes: YP_001086202.1

865. Murein polymerizing transglycosylase
   2 Undecaprenyl-diphospho-N-acetylmuramoyl-(N-acetylglucosamine)-L-ala-D-glu-meso-2,6-diaminopimeloyl-D-ala-D-ala [cytosol] + 4 H+ [cytosol] => Two linked disacharide pentapeptide murein units (uncrosslinked, middle of chain) [periplasm] + 2 Undecaprenyl diphosphate [cytosol]
   Genes: YP_001083143.1 or YP_001086191.1 or (YP_001083143.1 and YP_001083323.1) or (YP_001083143.1 and YP_001086191.1) or (YP_001083143.1 and YP_001083323.1 and YP_001084023.1) or (YP_001083143.1 and YP_001083323.1 and YP_001085309.1) or (YP_001083143.1 and YP_001083323.1 and YP_001086191.1)

866. Murein crosslinking transpeptidase 1A:(A2pm->D-ala) (periplasm)
   Two linked disacharide pentapeptide murein units (uncrosslinked, middle of chain) => D-Alanine + Two disacharide linked murein units, pentapeptide crosslinked tetrapeptide (A2pm->D-ala) (middle of chain)  (periplasm)
   Genes: YP_001084054.1 or YP_001085309.1 or YP_001086191.1 or YP_001086199.1 or (YP_001086191.1 and YP_001086199.1)

867. D-alanine transport in via proton symport (periplasm)
   D-Alanine [periplasm] + H+ [periplasm] => D-Alanine [cytosol] + H+ [cytosol]
   Genes: YP_001085652.1

868. Murein D,D-carboxypeptidase (murein5px4p) (periplasm), EC 3.4.16.4
   H2O + Two disacharide linked murein units, pentapeptide crosslinked tetrapeptide (A2pm->D-ala) (middle of chain) => D-Alanine + Two disacharide linked murein units, tetrapeptide corsslinked tetrapeptide (A2pm->D-ala) (middle of chain)  (periplasm)
   Genes: YP_001085388.1 or YP_001085455.1

869. Murein D,D-endopeptidase (murein4px4p) (periplasm)
   H2O + Two disacharide linked murein units, tetrapeptide corsslinked tetrapeptide (A2pm->D-ala) (middle of chain) => Two linked disacharide tetrapeptide murein units (uncrosslinked, middle of chain)  (periplasm)
   Genes: YP_001083314.1 or YP_001085388.1 or YP_001086320.1

870. Murein L,D-carboxypeptidase (murein4p4p) (periplasm), EC 3.4.17.13
   H2O + Two linked disacharide tetrapeptide murein units (uncrosslinked, middle of chain) => D-Alanine + Two linked disacharide tetrapeptide and tripeptide murein units (uncrosslinked, middle of chain)  (periplasm)

871. Murein L,D-carboxypeptidase (murein4p3p) (periplasm), EC 3.4.17.13
   H2O + Two linked disacharide tetrapeptide and tripeptide murein units (uncrosslinked, middle of chain) => D-Alanine + Two linked disacharide tripeptide murein units (uncrosslinked, middle of chain)  (periplasm)

872. Murein lytic transglycosylase (murein3p3p) (periplasm)
   Two linked disacharide tripeptide murein units (uncrosslinked, middle of chain) => 2 N-Acetyl-D-glucosamine(anhydrous)N-Acetylmuramyl-tripeptide  (periplasm)
   Genes: YP_001083261.1 or YP_001084089.1 or YP_001085340.1 or YP_001085548.1 or YP_001085672.1 or YP_001085675.1 or YP_001086026.1

873. N-Acetyl-D-glucosamine(anhydrous)N-Acetylmuramyl-tripeptide amidase (periplasm)
   N-Acetyl-D-glucosamine(anhydrous)N-Acetylmuramyl-tripeptide + H2O => L-alanine-D-glutamate-meso-2,6-diaminoheptanedioate + N-Acetyl-D-glucosamine(anhydrous)N-Acetylmuramic acid  (periplasm)

874. Tripeptide (LalaDgluMdap) transport via ABC system (periplasm)
   L-alanine-D-glutamate-meso-2,6-diaminoheptanedioate [periplasm] + ATP [cytosol] + H2O [cytosol] => L-alanine-D-glutamate-meso-2,6-diaminoheptanedioate [cytosol] + ADP [cytosol] + H+ [cytosol] + Phosphate [cytosol]
   Genes: YP_001084090.1 or YP_001084091.1 or YP_001084092.1 or YP_001084638.1 or YP_001084642.1 or (YP_001084091.1 and YP_001084095.1)

875. UDP-N-acetylmuramate:L-alanyl-gamma-D-glutamyl-meso-diaminopimelate ligase
   L-alanine-D-glutamate-meso-2,6-diaminoheptanedioate + ATP + UDP-N-acetylmuramate => ADP + H+ + Phosphate + UDP-N-acetylmuramoyl-L-alanyl-D-gamma-glutamyl-meso-2,6-diaminopimelate  (cytosol)
   Genes: YP_001085971.1

876. GlcNAc-anhMurNAc tripeptide transport in via proton symport (periplasm)
   N-Acetyl-D-glucosamine(anhydrous)N-Acetylmuramyl-tripeptide [periplasm] + H+ [periplasm] => N-Acetyl-D-glucosamine(anhydrous)N-Acetylmuramyl-tripeptide [cytosol] + H+ [cytosol]
   Genes: YP_001085447.1 or YP_001085769.1

877. N-Acetyl-D-glucosamine(anhydrous)N-Acetylmuramyl-tripeptide amidase
   N-Acetyl-D-glucosamine(anhydrous)N-Acetylmuramyl-tripeptide + H2O => L-alanine-D-glutamate-meso-2,6-diaminoheptanedioate + N-Acetyl-D-glucosamine(anhydrous)N-Acetylmuramic acid  (cytosol)
   Genes: YP_001083142.1

878. N-Acetyl-D-glucosamine(anhydrous)N-Acetylmuramyl-tripeptide beta -1,4-N-acetylglucosaminidase
   N-Acetyl-D-glucosamine(anhydrous)N-Acetylmuramyl-tripeptide + H2O => N-Acetyl-D-glucosamine + 1,6-anhydrous-N-Acetylmuramyl-tripeptide  (cytosol)

879. Anhydrous-N-Acetylmuramyl-tripeptide amidase
   1,6-anhydrous-N-Acetylmuramyl-tripeptide + H2O => L-alanine-D-glutamate-meso-2,6-diaminoheptanedioate + 1,6-anhydrous-N-Acetylmuramate  (cytosol)
   Genes: YP_001083142.1

880. Murein lytic transglycosylase (murein4p3p) (periplasm)
   Two linked disacharide tetrapeptide and tripeptide murein units (uncrosslinked, middle of chain) => N-Acetyl-D-glucosamine(anhydrous)N-Acetylmuramyl-tripeptide + N-Acetyl-D-glucosamine(anhydrous)N-Acetylmuramyl-tetrapeptide  (periplasm)
   Genes: YP_001083261.1 or YP_001084089.1 or YP_001085340.1 or YP_001085548.1 or YP_001085672.1 or YP_001085675.1 or YP_001086026.1